PtdIns(4,5)P2 in cytokinesis pathway
Homo sapiens pathway, WikiPathways WP5199
Classified as: signaling pathway; phosphatidylinositol metabolic pathway; lipid signaling pathway; cell cycle pathway

Phosphatidylinositol 4,5-bisphosphate -- also known as PtdIns(4,5)P2 or PIP2 or PI(4,5)P2 -- acts as a central component in the process of bridge stability during the final steps of cytokinesis. Furthermore, PtdIns(4,5)P2 shows bidirectional interactions with many different metabolites such as anillin, ERM-complex. But also Septin2, F-actin and other depicted components visualized in the pathway are required to finalize cytokinesis between two sister cells.

Interactions:
- RAB35 binds OCLR1 (OCRL) (PMID 21706022)
- OCLR1 (OCRL) drives transcription or translation of PtdIns(4,5)P2 (PMID 21971085)
- PtdIns(4,5)P2 => PtdIns(3,4,5)P3 + CDP-DAG (bound by Ezrin:Radixin (RDX):Moesin (MSN) complex; catalysed by PCL; PMID 23012232, 20308985, 25748412)
- [Phosphoinositides metabolism] -> PtdIns(4,5)P2
- KIF23:RACGAP1 complex binds PtdIns(4,5)P2
- KIF23:RACGAP1 complex binds RhoA
- KIF23:RACGAP1 complex stimulates Anillin (ANLN)
- RhoA binds PtdIns(4,5)P2 (PMID 24914539)
- Anillin (ANLN) binds PtdIns(4,5)P2 (PMID 22197245)
- Anillin (ANLN) binds RhoA (PMID 20178751)
- MYL2 binds Anillin (ANLN) (PMID 20178751)
- MYL2 stimulates AFAP1
- MYL2 stimulates Septin-2 (SEPTIN2)
- AFAP1 binds Ezrin:Radixin (RDX):Moesin (MSN) complex
- AFAP1 binds Anillin (ANLN) (PMID 20178751)
- AFAP1 stimulates Septin-2 (SEPTIN2)
- Ezrin:Radixin (RDX):Moesin (MSN) complex binds AFAP1
- Septin-2 (SEPTIN2) binds Anillin (ANLN) (PMID 20178751)
- Septin-2 (SEPTIN2) binds PtdIns(4,5)P2 (PMID 22197245)

Genes and proteins (12): AFAP1, KIF23, SEPTIN2, EZR, OCRL, ANLN, RHOA, MYL2, RDX, RACGAP1, MSN, RAB35

Metabolites: PtdIns(4,5)P2, CDP-DAG, PtdIns(3,4,5)P3, PCL

Linked pathways: Phosphoinositides metabolism
References:
- Vicinanza M et al. (2011) OCRL controls trafficking through early endosomes via PtdIns4,5P₂-dependent regulation of endosomal actin. EMBO J. PMID 21971085
- Dambournet D et al. (2011) Rab35 GTPase and OCRL phosphatase remodel lipids and F-actin for successful cytokinesis. Nat Cell Biol. PMID 21706022
- Croisé P et al. (2014) Rho GTPases, phosphoinositides, and actin: a tripartite framework for efficient vesicular trafficking. Small GTPases. PMID 24914539
- Zhang L et al. (2010) Anillin. Curr Biol. PMID 20178751
- Fehon RG et al. (2010) Organizing the cell cortex: the role of ERM proteins. Nat Rev Mol Cell Biol. PMID 20308985
- Stith BJ (2015) Phospholipase C and D regulation of Src,calcium release and membrane fusion during Xenopus laevis development. Dev Biol. PMID 25748412
- Echard A (2012) Phosphoinositides and cytokinesis: the "PIP" of the iceberg. Cytoskeleton (Hoboken). PMID 23012232
- Liu J et al. (2012) Cleavage furrow organization requires PIP(2)-mediated recruitment of anillin. Curr Biol. PMID 22197245